hsa-miR-133b
Organism: Homo sapiens
Identifier: MIMAT0000770

Regulation collected from pathway and interaction resources:
- AR (Androgen receptor) induces transcription of hsa-miR-133b [TransmiR; PMID 23451058, 25728837]
- APEX1 (DNA repair nuclease/redox regulator APEX1) induces transcription of hsa-miR-133b [TransmiR; PMID 25728837]
- MYOG (Myogenin) induces transcription of hsa-miR-133b [TransmiR; PMID 22195016]
- OGG1 (N-glycosylase/DNA lyase) induces transcription of hsa-miR-133b [TransmiR; PMID 25728837]
- TNFSF12 (Tumor necrosis factor ligand superfamily member 12) represses transcription of hsa-miR-133b [TransmiR; PMID 20098732]
- TP63 (Tumor protein 63) induces transcription of hsa-miR-133b [TransmiR; PMID 24594999]